Subunit: MGAM
Organism: Homo sapiens

Complexes listed under this subunit:
1. MGAM x2 [PDB; PDB:3top, PDB:3ton]